RSC58 (SGD:S000004023)
Organism: Saccharomyces cerevisiae S288C
Type: Gene Ontology causal activity model

Annotated activities:
- RSC58 acts in nucleosome disassembly [direct assay: PMID 16492771]
- RSC58 acts in chromatin remodeling [direct assay: PMID 12052880]
- RSC58 acts in transcription elongation by RNA polymerase II [direct assay: PMID 17081996]
Other statements:
- RSC58 (active in chromatin) [high throughput direct assay: PMID 29444801]
- RSC58 (part of RSC-type complex) [direct assay: PMID 12052880]